Pentose phosphate pathway in Polaromonas sp. (strain JS666 / ATCC BAA-500)

Class: Carbohydrate degradation

Sub-pathway: D-ribose 5-phosphate from D-ribulose 5-phosphate (non-oxidative stage)
Step 1 of 1: Ribose-5-phosphate isomerase A, gene rpiA (Bpro_2857), UniProt Q129M0, EC 5.3.1.6
  aldehydo-D-ribose 5-phosphate = D-ribulose 5-phosphate [RHEA:14657]
  Evidence for the pathway: by sequence model

Sub-pathway: D-glyceraldehyde 3-phosphate and beta-D-fructose 6-phosphate from D-ribose 5-phosphate and D-xylulose 5-phosphate (non-oxidative stage)
Step 2 of 3: Transaldolase, gene tal (Bpro_0752), UniProt Q12FI4, EC 2.2.1.2
  D-sedoheptulose 7-phosphate + D-glyceraldehyde 3-phosphate = D-erythrose 4-phosphate + beta-D-fructose 6-phosphate [RHEA:17053]
  Location: Cytoplasm
  Function: Transaldolase involved in the non-oxidative phase in the pentose phosphate pathway. Catalyzes the reversible conversion of sedoheptulose-7-phosphate and D-glyceraldehyde 3-phosphate into erythrose-4-phosphate and beta-D-fructose 6-phosphate. Transaldolase is important for the balance of metabolites in the pentose-phosphate pathway.
  Evidence for the pathway: by sequence model
